Glycan: (Gal)1 (GalNAc)2 (Ser/Thr)1
KEGG glycan G11127

## Properties
* Mass: 568.5 (Ser/Thr)
* Composition: (Gal)1 (GalNAc)2 (Ser/Thr)1

## Cross-references
* GlyTouCan: G38078TR
* JCGGDB: JCGG-STR004499

## References
* Wu AM. Carbohydrate structural units in glycoproteins and polysaccharides as important ligands for Gal and GalNAc reactive lectins. J Biomed Sci 10:676-88 (2003) PMID:14631106
